Incretin synthesis, secretion, and inactivation

Organism: Homo sapiens
Source: Reactome R-HSA-400508; GO: peptide hormone processing (GO:0016486)

Incretins are peptide hormones produced by the gut that enhance the ability of glucose to stimulate insulin secretion from beta cells in the pancreas. Two incretins have been identified: Glucagon-like Peptide-1 (GLP-1) and Glucose-dependent Insulinotropic Polypeptide (GIP, initially named Gastric Inhibitory Peptide). Both are released by cells of the small intestine, GLP-1 from L cells and GIP from K cells.
The control of incretin secretion is complex. Fatty acids, phospholipids, glucose, acetylcholine, leptin, and Gastrin-releasing Peptide all stimulate secretion of GLP-1. Fatty acids and phospholipids are the primary stimulants of secretion of GIP in humans (carbohydrates have more effect in rodents).
Incretins secreted into the bloodstream are subject to rapid inactivation by Dipeptidyl Peptidase IV (DPP IV), which confers half-lives of only a few minutes onto GLP-1 and GIP. Inhibitors of DPP IV, for example sitagliptin, are now being used in the treatment of Type 2 diabetes.
References, PMID: 17263764, 17498508, 19074620

Part of: Peptide hormone metabolism
Contains the pathways:
- Synthesis, secretion, and inactivation of Glucose-dependent Insulinotropic Polypeptide (GIP)
- Synthesis, secretion, and inactivation of Glucagon-like Peptide-1 (GLP-1)

Genes (sub-pathways included) (24): CDX2, CTNNB1, DPP4, FFAR1, FFAR4, GATA4, GCG, GIP, GNAT3, GNB1, GNB3, GNG13, GPR119, GRP, ISL1, LEP, PAX6, PCSK1, SEC11A, SEC11C, SPCS1, SPCS2, SPCS3, TCF7L2